Riboflavin biosynthesis in Streptomyces coelicolor (strain ATCC BAA-471 / A3(2) / M145)

Class: Cofactor biosynthesis

Sub-pathway: 5-amino-6-(D-ribitylamino)uracil from GTP
Step 1 of 4: GTP cyclohydrolase-2, gene ribA (SCO6655), UniProt O88011, EC 3.5.4.25
  GTP + 4 H2O = 2,5-diamino-6-hydroxy-4-(5-phosphoribosylamino)-pyrimidine + formate + 2 phosphate + 3 H(+) [RHEA:23704]
  Cofactors: Zn(2+)
  Evidence for the pathway: by sequence model

Sub-pathway: riboflavin from 2-hydroxy-3-oxobutyl phosphate and 5-amino-6-(D-ribitylamino)uracil
Step 1 of 2: 6,7-dimethyl-8-ribityllumazine synthase, gene ribH (SCO1440), UniProt Q9EWJ9, EC 2.5.1.78
  (2S)-2-hydroxy-3-oxobutyl phosphate + 5-amino-6-(D-ribitylamino)uracil = 6,7-dimethyl-8-(1-D-ribityl)lumazine + phosphate + 2 H2O + H(+) [RHEA:26152]
  Evidence for the pathway: by sequence model
